Schematic model of microRNA‐27b (miR‐27b)‐mediated regulation of colon cancer tumor progression
MicroRNA‐27b suppresses tumor progression by regulating ARFGEF1 and focal adhesion signaling. Rei Matsuyama, et al. Cancer Sci. 2016 Jan;107(1):28-35. PMC4724816, Figure 8

Schematic model of microRNA‐27b (miR‐27b)‐mediated regulation of colon cancer tumor progression. In normal cells expressing miR‐27b, expression of paxillin and ARFGEF1 is limited to avoid unregulated cell growth and/or motility. Once miR‐27b expression is downregulated due to activation of the Ras/Src/PI3K pathway, expression of paxillin and ARFGEF1 is elevated, resulting in rapid cell growth and stimulation of cell adhesion and invasion.

Candidate Homo sapiens genes, from OCR of the figure and alias matching: AKT3, MAPK1, PTK2, MAPK3, CDKN2A, SRC, AKT1, AKT2
